Regulated entity: BMPR1B
Type: protein
Organism: Homo sapiens
Identifier: O00238
Protein name: Bone morphogenetic protein receptor type-1B

Curated causal relations that act on it:
AMHR2 (Anti-Muellerian hormone type-2 receptor) up-regulates BMPR1B by binding.
  Evidence (PMID 14746809; Homo sapiens): See table2

BMPR1A (Bone morphogenetic protein receptor type-1A) up-regulates BMPR1B by binding.
  Evidence (PMID 10712517; Homo sapiens): Using several complementary approaches, we investigated the formation of homomeric and heteromeric complexes between the two known bmp type i receptors

BMPR2 (Bone morphogenetic protein receptor type-2) up-regulates BMPR1B by binding.
  Evidence (PMID 10712517; Homo sapiens): Using several complementary approaches, we investigated the formation of homomeric and heteromeric complexes between the two known bmp type i receptors (br-ia and br-ib) and the bmp type ii receptor (br-ii).

BMPR2 (Bone morphogenetic protein receptor type-2) up-regulates the activity of BMPR1B by binding.
  Evidence (PMID 10712517; Chlorocebus aethiops): Using several complementary approaches, we investigated the formation of homomeric and heteromeric complexes between the two known bmp type i receptors (br-ia and br-ib) and the bmp type ii receptor (br-ii).

GDF5 (Growth/differentiation factor 5) up-regulates the activity of BMPR1B by binding.
  Evidence (PMID 15890363; Mus musculus): In contrast to other members of the TGF-beta superfamily, GDF-5 shows a pronounced specificity in type I receptor interaction in cross-link experiments binding only to BMP receptor IB (BMPR-IB). In mice, deletion of either GDF-5 or BMPR-IB results in a similar phenotype, indicating that GDF-5 signaling is highly dependent on BMPR-IB.

BMPR2 (Bone morphogenetic protein receptor type-2) up-regulates BMPR1B by phosphorylation; acting in BMPR1A/1B/2; target in BMPR1A/1B/2.
  Evidence (PMID 18756288; Homo sapiens): Bmp ligands bind to the bmp receptors bmpr1 and bmpr2, and bmpr2 then phosphorylates and activates bmpr1.

SMAD7 (SMAD family member 7) down-regulates BMPR1B (indirect).
  Evidence (PMID 10564272; Mus musculus): We found that both smad6 and smad7 inhibit the activation of smad1 and smad5 by bmpr-ia/alk-3 and bmpr-ib/alk-6, as well as that by alk-2

NOG (Noggin) down-regulates the activity of BMPR1B by binding.
  Evidence (PMID 22298955; Homo sapiens): Noggin binds the domain that is re-quired for bmp-7 to interact with bmp type i and type ii receptors.Noggin Inhibits bmp by blocking the molecular interfaces of the binding epitopes for both type i and type ii receptors (pmid 12478285)